Organism: Bos taurus (Bovine)

Member: Cholesterol side-chain cleavage enzyme, mitochondrial, gene CYP11A1, UniProt P00189, EC 1.14.15.6
  6 reduced [adrenodoxin] + cholesterol + 3 O2 + 6 H(+) => 4-methylpentanal + pregnenolone + 6 oxidized [adrenodoxin] + 4 H2O [RHEA:35739] PMID:11412116
  2 reduced [adrenodoxin] + cholesterol + O2 + 2 H(+) => (22R)-hydroxycholesterol + 2 oxidized [adrenodoxin] + H2O [RHEA:34335] PMID:11412116
  (22R)-hydroxycholesterol + 2 reduced [adrenodoxin] + O2 + 2 H(+) => (20R,22R)-20,22-dihydroxycholesterol + 2 oxidized [adrenodoxin] + H2O [RHEA:34339] PMID:11412116
  (20R,22R)-20,22-dihydroxycholesterol + 2 reduced [adrenodoxin] + O2 + 2 H(+) => 4-methylpentanal + pregnenolone + 2 oxidized [adrenodoxin] + 2 H2O [RHEA:34343] PMID:11412116
  Cofactors: heme
  Location: Mitochondrion inner membrane; Peripheral membrane protein
  Evidence for the pathway: experimental (PMID:11412116)
Member: Lysosomal acid glucosylceramidase, gene GBA1, UniProt Q2KHZ8, EC 3.2.1.45, 2.4.1.-, 3.2.1.-, 3.2.1.46
  a beta-D-glucosyl-(1<->1')-N-acylsphing-4-enine + H2O => an N-acylsphing-4-enine + D-glucose [RHEA:13269]
  a beta-D-galactosyl-(1<->1')-N-acylsphing-4-enine + H2O => D-galactose + an N-acylsphing-4-enine [RHEA:14297]
  cholesteryl 3-beta-D-glucoside + H2O => cholesterol + D-glucose [RHEA:11956]
  a beta-D-glucosyl-(1<->1')-N-acylsphing-4-enine + cholesterol <=> cholesteryl 3-beta-D-glucoside + an N-acylsphing-4-enine [RHEA:58264]
  beta-D-glucosyl-N-(9Z-octadecenoyl)-sphing-4E-enine + cholesterol <=> N-(9Z-octadecenoyl)-sphing-4-enine + cholesteryl 3-beta-D-glucoside [RHEA:58324]
  beta-D-glucosyl-N-octanoylsphing-4E-enine + cholesterol <=> N-octanoylsphing-4-enine + cholesteryl 3-beta-D-glucoside [RHEA:70303]
  beta-D-glucosyl-N-dodecanoylsphing-4-enine + cholesterol <=> N-dodecanoylsphing-4-enine + cholesteryl 3-beta-D-glucoside [RHEA:70307]
  beta-D-glucosyl-(1<->1)-N-octadecanoylsphing-4-enine + cholesterol <=> cholesteryl 3-beta-D-glucoside + N-octadecanoylsphing-4-enine [RHEA:70311]
  beta-D-glucosyl-(1<->1')-N-(15Z-tetracosenoyl)-sphing-4-enine + cholesterol <=> N-(15Z-tetracosenoyl)-sphing-4-enine + cholesteryl 3-beta-D-glucoside [RHEA:70315]
  a beta-D-galactosyl-(1<->1')-N-acylsphing-4-enine + cholesterol <=> cholesteryl 3-beta-D-galactoside + an N-acylsphing-4-enine [RHEA:70235]
  1-(beta-D-galactosyl)-N-dodecanoylsphing-4-enine + cholesterol <=> cholesteryl 3-beta-D-galactoside + N-dodecanoylsphing-4-enine [RHEA:70255]
  a beta-D-xylosyl-(1<->1')-N-acylsphing-4-enine + cholesterol => cholesteryl 3-beta-D-xyloside + an N-acylsphing-4-enine [RHEA:70239]
  beta-D-xylosyl-(1<->1')-N-(9Z-octadecenoyl)-sphing-4-enine + cholesterol => cholesteryl 3-beta-D-xyloside + N-(9Z-octadecenoyl)-sphing-4-enine [RHEA:70251]
  Location: Lysosome membrane; Peripheral membrane protein; Lumenal side
  Evidence for the pathway: by similarity
Member: Steroidogenic acute regulatory protein, mitochondrial, gene STAR, UniProt Q28918
  cholesterol(in) = cholesterol(out) [RHEA:39747]
  Location: Mitochondrion outer membrane. Mitochondrion matrix
  Evidence for the pathway: by similarity

Pathway: cholesterol metabolism (steroid metabolism) in Bos taurus (Bovine).
